Relations of Homo sapiens LGALS14 in Comparative Toxicogenomics Database, through Pathway Commons

LGALS14 is affected by 2,3,7,8-tetrachlorodibenzodioxine [PMID 21632981]; beauvericin [PMID 32407736]; benzo[a]pyrene [PMID 27901495]; beta-naphthoflavone [PMID 32858204]; bis(2-ethylhexyl) phthalate [PMID 31163220]; enniatin [PMID 32407736]; hydroquinone O-beta-D-glucopyranoside [PMID 17103032]; pesticide [PMID 27406225].